Pathway figure: Mechanisms of steroid action on cellular responses
Paper: Sex hormones and allergies: exploring the gender differences in immune responses. Jesús Alberto Gutiérrez-Brito, et al. Front Allergy. 2024;5(NA). PMC11747284, F2
Text mining of the figure suggests these Homo sapiens genes: GPER1, BCL2L10, SRC, FGR, FYN, YES1, MAPK1IP1L, ESR2, ITPR1, ITPR3, PRKAR1A, PRKAR1B, PRKAR2A, PRKAR2B, PRKACA, PRKACB, PRKACG, ESR1, ERAL1, SOD1, FRZB, ADCY1, ADCY2, ADCY3, ADCY4, ADCY5, ADCY6, ADCY7, ADCY8, ADCY9, ADCY10, ERG, CAMP

Caption: Schematic of mechanisms of steroid action on cellular responses. Genomic and non-genomic, ligand-dependent and ligand-independent, classic and non-classic receptor-mediated steroid-steroid receptor signaling pathways are shown. Membrane-Initiated Steroid Signaling (MISS) is also depicted, representing the rapid response initiated when membrane-bound estrogen receptors interact with estrogens. The receptors are found in the cytoplasm of target cells, where they are associated with large heat-shock protein-containing complexes that keep the receptors inactive. When the steroid hormone receptor binds to the ligand, it undergoes a series of changes. It releases inhibitory proteins, forms dimers, moves into the nucleus, and interacts with specific enhancers or hormone response elements near the promoters in target genes. This process of activation allows the receptors to directly interact with specific estrogen response elements on DNA or be attached to DNA through interactions with other transcription factors that are already at the enhancers. Signaling pathways like MAPK can converge on receptor-coregulator complexes, modifying their activity and enabling receptors to activate target gene transcription without a classical ligand. (Created with BioRender)
